Pathway figure: Multiple post-transcriptional modifications regulate cancer progression via manipulating the activity of the Hippo signalling pathway
Paper: YAP/TAZ-Hippo pathway mediates the tumorigenesis of various cancers through post-translational modification represented by ubiquitination. Fangshi Xu, et al. Cell Death Discov. 2025;11(NA). PMC11790847, F1
Candidate Homo sapiens genes, from OCR of the figure and alias matching: METTL3, USP12, LINC02159, B4GALT1, MST1, YTHDF2, LATS2, LATS1

Caption: MST1/2, LATS1/2 and YAP/TAZ are the core regulatory components of the Hippo signalling pathway. Upon activation of the Hippo pathway, LAST1/2 promotes YAP/TAZ phosphorylation, inactivating them. YAP/TAZ act as transcriptional activators and, together with TEADs (a pivotal family of transcription factors), promote the transcriptional process of multiple downstream target genes, thereby affecting various tumour biological processes. The blue arrow indicates that the transcription of the target gene is upregulated through specific post-transcriptional modifications (PTMs), whereas the red arrow represents transcriptional repression
